SU11652
Type: synthetic organic

Targets:
- fibroblast growth factor receptor 1 [FGFR1] (inhibitor, inhibition; pIC50 6.8; human; PMID 12646019)
- kinase insert domain receptor [KDR] (inhibitor, inhibition; pIC50 7.6; human; PMID 12646019)
- KIT proto-oncogene, receptor tyrosine kinase [KIT] (inhibitor, inhibition; pIC50 8.0; human; PMID 18077363)
- platelet derived growth factor receptor beta [PDGFRB] (inhibitor, inhibition; pIC50 8.5; human; PMID 12646019)